Complex: MCM complex
Organism: Mus musculus
Source: CORUM 5.0

Subunits:
1. Mcm2
2. Mcm3
3. Mcm4
4. Mcm5
5. Mcm6
6. Mcm7